tetrahydromonapterin biosynthesis

Source: MetaCyc pathway diagram

Identifier: PWY0-1433

Processes:
1. H2O + GTP => formate + 7,8-dihydroneopterin 3'-triphosphate + H+
   catalysed by: GTP cyclohydrolase I (inhibited by Mg2+, Mn2+, Ca2+); GTP cyclohydrolase I; FolE (needs or is activated by K+, Zn2+) (inhibited by phosphate, ATP, UTP, guanosine tetraphosphate, ADP, dTTP, dGTP, (6R)-tetrahydrobiopterin, GDP); GTP cyclohydrolase I (inhibited by GTP); MtrA
2. 7,8-dihydroneopterin 3'-triphosphate <=> 7,8-dihydromonapterin triphosphate
   catalysed by: FolX
3. 7,8-dihydromonapterin triphosphate + 3 H2O => 3 phosphate + 7,8-dihydromonapterin + 2 H+
4. NADPH + 7,8-dihydromonapterin + H+ => 5,6,7,8-tetrahydromonapterin + NADP+
